3-Oxooctanoyl-[acp] (Homo sapiens): relations recorded in Recon X
These relations were computed from reaction records, so a cited paper may support only one of the underlying steps.

3-Oxooctanoyl-[acp] is produced from Hexanoyl-[acp] [PMID 4452359, 6137188, 7567999, 7834997, 8962082, 11750882]; carboxyacetyl-[acyl-carrier protein] [PMID 4452359, 6137188, 7567999, 7834997, 8962082, 11750882].
3-Oxooctanoyl-[acp] is used to produce Hexanoyl-[acp] [PMID 4452359, 6137188, 7567999, 7834997, 8962082, 11750882]; carboxyacetyl-[acyl-carrier protein] [PMID 4452359, 6137188, 7567999, 7834997, 8962082, 11750882].
3-Oxooctanoyl-[acp] reacts with carbon dioxide [PMID 4452359, 6137188, 7567999, 7834997, 8962082, 11750882]; holo-[acyl-carrier protein] [PMID 4452359, 6137188, 7567999, 7834997, 8962082, 11750882].